High-throughput cluster 42
Organism: Saccharomyces cerevisiae S288C
Source: YHTP2008, clusters from affinity purification and mass spectrometry

Subunits:
1. FYV10
2. GID7
3. GID8
4. RMD5
5. VID24
6. VID28
7. VID30
8. YDL176W

Related known complex: FBP degradation complex